Pathway figure: LncRNA linc00312 suppresses radiotherapy resistance by targeting DNA-PKcs and impairing DNA damage repair in nasopharyngeal carcinoma
Paper: LncRNA linc00312 suppresses radiotherapy resistance by targeting DNA-PKcs and impairing DNA damage repair in nasopharyngeal carcinoma. Zhen Guo, et al. Cell Death Dis. 2021 Jan;12(1):69. PMC7801696, Fig. 6
Text mining of the figure suggests these Homo sapiens genes: EGFR, LINC00312, RAD50, ATRIP, ATM

Caption: linc00312 directly binds to DNA-PKcs, hinders the recruitment of DNA-PKcs to Ku80, and inhibits phosphorylation of AKT–DNA–PKcs axis, therefore inhibiting the DNA damage signal sensation and transduction in the NHEJ repair pathway. In addition, linc00312 impairs DNA repair and cell cycle control by suppressing MRN–ATM–CHK2 signal and ATR–CHK1 signal.
